Pathway figure: CGAS–STING pathway: more than fighting against viruses and cancer
Paper: The cGAS–STING pathway: more than fighting against viruses and cancer. Terigen Bao, et al. Cell Biosci. 2021;11:209. PMC8670263, F3
Possible Homo sapiens genes, matched automatically to the figure's text: SLC2A4, MTOR, RPTOR, PIK3CA, PIK3CB, PIK3CD, PIK3CG, PIK3R3, PIK3R4, PIK3R5, PIK3R6, PIK3R1, PIK3R2, AKT1, AKT2, AKT3, MAPKAP1, RICTOR, MLST8, TBK1, MICE

Caption: The cGAS–STING pathway is linked to diabetes through Akt. A Insulin-mediated activation of Akt is essential for glucose handling and metabolism. Insulin activates PI3K/Akt. Akt is activated and phosphorylates many of its substrates, which regulate glycogen synthesis, gluconeogenesis, and glucose uptake. Akt can regulate cellular uptake of glucose by stimulating GLUT4 from cytoplasm to cell membrane. mTOR is a serine/threonine kinase that responds to a variety of environmental stimuli, including nutrient, oxygen, and energy levels, and forms two functionally distinct complexes, mTORC1 and mTORC2. mTORC1 can act as a nutrient/energy/redox sensor, controlling protein synthesis and growth factors. Prolonged activation of mTOR1 by glucose/fatty acids can further promote cellular damage, thereby exacerbating diabetes-associated cell and tissue damage while mTORC2 may also activate Akt function. B The link between the cGAS–STING pathway and Akt was shown earlier in rheumatoid arthritis, where Akt expression was significantly decreased when cGAS expression was suppressed []. However, in virus infection conditions, the relationship between the cGAS–STING pathway and Akt exhibits differently. Akt activation reported in the earlier experiments inhibited the cGAS–STING pathway [], but in later experiments, activated Akt positively regulated the cGAS–STING-mediated antiviral action [, ]. Reportedly TBK1 is able to inhibit mTORC1 activity in mice []. Given that the role of mTORC1 can be regulated by Akt and TBK1 (a downstream link of the cGAS–STING pathway), mTORC1 may be a key link connecting the cGAS–STING pathway to Akt. Limited information indicates that in HFD-treated Akt2-AMPKα2 double-knockout mouse hearts, Akt2-AMPKα2 double-knockout activated the cGAS–STING pathway, as the first evidence for the link between Akt and cGAS–STING pathway in metabolic disease. To date, there remains no study on whether knockdown of Akt alone activated the cGAS–STING pathway. Therefore, whether the cGAS–STING pathway functions in the pathogenesis of diabetes, whether the cGAS–STING pathway plays a role in the pathogenesis of diabetes, and what function does Akt play in these diseases all need to be further investigated. AMPK AMP-activated protein kinase, Akt protein kinase B PKB, Akt2 Akt serine/threonine kinase 2, GLUT4 glucose transporter type 4, mTORC1 mammalian target of rapamycin complex 1, mTORC2 mammalian target of rapamycin complex 2, PI3K phosphatidylinositol 3 kinase. The solid lines and dash lines indicate direct and indirect action, respectively
